An enzyme class
Reactions measured:
- alpha-D-Galactose 1-phosphate + UDPglucose <-> D-Glucose 1-phosphate + UDPgalactose
- UDP-D-glucose + alpha-D-Galactose 1-phosphate <-> UDP-D-galactose + alpha-D-Glucose 1-phosphate
- UDPglucose + GalT <-> D-Glucose 1-phosphate + GalT-UMP
- D-Galactose 1-phosphate + GalT-UMP <-> UDPgalactose + GalT
- UDP-D-glucose + Galactose-1-phosphate uridylyltransferase <-> alpha-D-Glucose 1-phosphate + Enzyme-uridylyl complex
- UDP-D-galactose + Galactose-1-phosphate uridylyltransferase <-> alpha-D-Galactose 1-phosphate + Enzyme-uridylyl complex

EC 2.7.7.12, UDP-glucose---hexose-1-phosphate uridylyltransferase (SABIO-RK enzyme)
Other names: uridyltransferase; UDP-glucose:alpha-D-galactose-1-phosphate uridylyltransferase; uridyl transferase; hexose-1-phosphate uridylyltransferase; hexose 1-phosphate uridyltransferase
Class: Transferases > Transferring phosphorous-containing groups > Nucleotidyltransferases